HIC1: innate immunity interactions
Curated in InnateDB. Organism: Homo sapiens.

- HIC1 interacts with TBXA2R (physical association; TBXA2R dna). chromatin immunoprecipitation assay, epithelial cell, prostate adenocarcinoma cell line, PMID 24747176